# Loteprednol (INN)
KEGG drug D08147

## Properties
  Formula: C21H27ClO5
  Exact mass: 394.1547
  Mol weight: 394.89

## Efficacy
  Anti-inflammatory (ophthalmic), Glucocorticoid receptor agonist

## Targets
  NR3C1 (GR)

## Pathways of the targets
  Neuroactive ligand-receptor interaction (hsa04080)

## Class
  Anti-inflammatory
  DG01955  Corticosteroid
  DG02068  Glucocorticoid

## Classification
  Anatomical Therapeutic Chemical (ATC) classification > S SENSORY ORGANS > S01 OPHTHALMOLOGICALS > S01B ANTIINFLAMMATORY AGENTS > S01BA Corticosteroids, plain > S01BA14 Loteprednol
  Drug groups > Anti-inflammatory > DG01955  Corticosteroid > DG02068  Glucocorticoid > DG01127  Loteprednol
  Target-based classification of drugs > Nuclear receptors > Estrogen like receptors > 3-Ketosteroid receptor > NR3C1 (GR)

## Comment
  ATC code: S01BA14
  Chemical structure group: DG01127
  Product (DG01127): D01689<US>

## Cross-references
  CAS: 129260-79-3
  PubChem: 96024837
  LigandBox: D08147
  J-GLOBAL: J561.829K
